Map3k1 (mitogen-activated protein kinase kinase kinase 1)
Rattus norvegicus, UbiBrowser, known E3 ligase substrates

E3 family: RING

Substrates (3):
- Jun (Jun proto-oncogene, AP-1 transcription factor subunit): PMID 22199232
- Mapk1 (mitogen activated protein kinase 1): PMID 22199232
- Mapk3 (mitogen activated protein kinase 3): PMID 22199232
